Equation: putrescine + NADPH + O2 = N-hydroxyputrescine + NADP(+) + H2O
Participants:
- putrescine [1,4-butanediammonium]: CHEBI:326268; formula C4H14N2, charge 2; SMILES [NH3+]CCCC[NH3+]
- NADPH [NADPH(4−)]: CHEBI:57783; formula C21H26N7O17P3, charge -4; SMILES NC(=O)C1=CN([C@@H]2O[C@H](COP(=O)([O-])OP(=O)([O-])OC[C@H]3O[C@@H](n4cnc5c(N)ncnc54)[C@H](OP(=O)([O-])[O-])[C@@H]3O)[C@@H](O)[C@H]2O)C=CC1
- O2 [dioxygen]: CHEBI:15379; formula O2, charge 0; SMILES O=O
- N-hydroxyputrescine [N-hydroxyputrescine(1+)]: CHEBI:180909; formula C4H13N2O, charge 1; SMILES [NH3+]CCCCNO
- NADP(+) [NADP(3−)]: CHEBI:58349; formula C21H25N7O17P3, charge -3; SMILES NC(=O)c1ccc[n+]([C@@H]2O[C@H](COP(=O)([O-])OP(=O)([O-])OC[C@H]3O[C@@H](n4cnc5c(N)ncnc54)[C@H](OP(=O)([O-])[O-])[C@@H]3O)[C@@H](O)[C@H]2O)c1
- H2O [water]: CHEBI:15377; formula H2O, charge 0; SMILES O
Reaction SMILES (left to right): [NH3+]CCCC[NH3+].NC(=O)C1=CN([C@@H]2O[C@H](COP(=O)([O-])OP(=O)([O-])OC[C@H]3O[C@@H](N4C=NC5=C4N=CN=C5N)[C@H](OP(=O)([O-])[O-])[C@@H]3O)[C@@H](O)[C@H]2O)C=CC1.O=O>>[NH3+]CCCCNO.NC(=O)C1=CC=C[N+]([C@@H]2O[C@H](COP(=O)([O-])OP(=O)([O-])OC[C@H]3O[C@@H](N4C=NC5=C4N=CN=C5N)[C@H](OP(=O)([O-])[O-])[C@@H]3O)[C@@H](O)[C@H]2O)=C1.[H]O[H]
Status: approved, chemically balanced.

Enzymes curated in Swiss-Prot (2 proteins, 2 organisms):
- Acinetobacter baumannii (strain ATCC 17978 / DSM 105126 / CIP 53.77 / LMG 1025 / NCDC KC755 / 5377): fbsI (P0DXB2; physiological direction left-to-right; experimental; PMID:36122366, PMID:36314559)
- Shewanella oneidensis (strain ATCC 700550 / JCM 31522 / CIP 106686 / LMG 19005 / NCIMB 14063 / MR-1): pubA (Q8ECU3; physiological direction left-to-right; curator inference; PMID:27541336)

Literature: PMID:36314559, PMID:18630910, PMID:27541336

Enzyme classification: EC 1.14.13.252, putrescine N-hydroxylase
Cross-references: MetaCyc RXN-11006
Rhea entry RHEA:78815.
